Pathway figure: Models for the repair of DNA double-strand breaks
Paper: Homologous recombination and its regulation. Lumir Krejci, et al. Nucleic Acids Res. 2012 Jul;40(13):5795-5818. PMC3401455, F1
Candidate Homo sapiens genes, from OCR of the figure and alias matching: RAD51, RAD52, SRS2

Caption: Models for the repair of DNA double-strand breaks. DNA DSBs are resected to generate 3′-protruding ends followed by formation of Rad51 filaments that invade into homologous template to form D-loop structures. (A) After priming DNA synthesis, three pathways can be invoked. In the DSBR pathway, the second end is captured and a dHJ intermediate is formed. (B) Resolution of dHJs can occur in either plane to generate crossover or non-crossover products. Alternatively, dHJs can be dissolved by the action of Sgs1–Top1–Rmi1 complex to generate only non-crossovers. In the SDSA pathway (C), the extended nascent strand is displaced, followed by pairing with the other 3′-single-stranded tail, and DNA synthesis completes repair. Nucleolytic trimming might be also required. In the third pathway of BIR (D), which can act when the second end is absent, the D-loop intermediate turns into a replication fork capable of both lagging and leading strand synthesis. Two other Rad51-independent recombinational repair pathways are also depicted. In SSA (E), extensive resection can reveal complementary sequences at two repeats, allowing annealing. The 3′-tails are removed nucleolytically and the nicks are ligated. SSA leads to the deletion of one of the repeats and the intervening DNA. Finally, the ends of DSB can be directly ligated resulting in NHEJ. (F) Newly synthesized DNA is represented by dashed lines.
